MNXR201205: Nomega-methyl-L-arginine,NADH:oxygen oxidoreductase (Ndelta-hydroxy-Nomega-methyl-Nomega-nitroso-L-citrulline-forming)

Reaction: 2 NADH (MNXM10) + H(+) (MNXM1) + N(omega)-methyl-L-arginine (MNXM6339) + 3 O2 (MNXM735438) = N(delta)-hydroxy-N(omega)-methyl-N(omega)-nitroso-L-citrulline (MNXM747034) + 2 NAD(+) (MNXM8) + 3 H2O (WATER)
Mass and charge balanced.
Compounds:
- NADH (MNXM10; chebi:57945), C21H27N7O14P2, charge -2, SMILES NC(=O)C1=CN([C@@H]2O[C@H](COP(=O)([O-])OP(=O)([O-])OC[C@H]3O[C@@H](N4C=NC5=C4N=CN=C5N)[C@H](O)[C@@H]3O)[C@@H](O)[C@H]2O)C=CC1
- H(+) (MNXM1; mnx:PROTON), H, charge 1, SMILES [H+]
- N(omega)-methyl-L-arginine (MNXM6339; chebi:114953), C7H17N4O2, charge 1, SMILES CNC(=[NH2+])NCCC[C@H]([NH3+])C(=O)[O-]
- O2 (MNXM735438; chebi:15379), O2, charge 0, SMILES O=O
- N(delta)-hydroxy-N(omega)-methyl-N(omega)-nitroso-L-citrulline (MNXM747034; chebi:143209), C7H14N4O5, charge 0, SMILES CN(N=O)C(=O)N(O)CCC[C@H]([NH3+])C(=O)[O-]
- NAD(+) (MNXM8; chebi:57540), C21H26N7O14P2, charge -1, SMILES NC(=O)C1=CC=C[N+]([C@@H]2O[C@H](COP(=O)([O-])OP(=O)([O-])OC[C@H]3O[C@@H](N4C=NC5=C4N=CN=C5N)[C@H](O)[C@@H]3O)[C@@H](O)[C@H]2O)=C1
- H2O (WATER; mnx:WATER), H2O, charge 0, SMILES [H]O[H]
EC numbers: 1.14.13.250 (nitrosourea synthase)

The same reaction in each source database:
- KEGG R12921 (Nomega-methyl-L-arginine,NADH:oxygen oxidoreductase (Ndelta-hydroxy-Nomega-methyl-Nomega-nitroso-L-citrulline-forming)): N(omega)-Methyl-L-arginine + 2 NADH + 2 H+ + 3 Oxygen <=> N(delta)-Hydroxy-N(omega)-methyl-N(omega)-nitroso-L-citrulline + 2 NAD+ + 3 H2O
- MetaCyc RXN-22538: Nomega-methyl-L-arginine + 3 dioxygen + 2 NADH + H+ => Ndelta-hydroxy-Nomega-methyl-Nomega'-nitroso-L-citrulline + 2 NAD+ + 3 H2O
- Rhea 69052: N(omega)-methyl-L-arginine + 2 NADH + 3 O2 + H(+) = N(delta)-hydroxy-N(omega)-methyl-N(omega)-nitroso-L-citrulline + 2 NAD(+) + 3 H2O
